Organism: Schizosaccharomyces pombe 972h-

Components:
1. pch1 (Cyclin pch1, UniProt O74627)
2. cdk9 (Probable cyclin-dependent kinase 9, UniProt Q96WV9)

EC: 2.7.11.22, 2.7.11.23
Rhea reactions: RHEA:10216, RHEA:46608, RHEA:1798
Evidence: physical interaction evidence used in manual assertion (ECO:0000353); intact:EBI-443590
References: PMID 12475973, PMID 22508988

Complex: Positive transcription elongation factor B complex, cdk9-pch1
Complex Portal accession: CPX-26680
Also called: Positive transcription elongation factor b; P-TEFb

A serine kinase complex that phosphorylates Ser-2 and Ser-5 of the rpb1 subunit (P36594) of RNA polymerase II (RNA Pol II) heptapeptide repeat, thus positively regulating productive mRNA elongation through the gene body after promoter-proximal pausing of RNA Pol II .

Gene Ontology: RNA polymerase II CTD heptapeptide repeat kinase activity (GO:0008353); P-TEFb complex (GO:0070691); cyclin-dependent protein serine/threonine kinase activity (GO:0004693)